KIR2DL2
Organism: Homo sapiens
Protein name: Killer cell immunoglobulin-like receptor 2DL2

Ligands in cell-cell communication lists:
- HLA-C (HLA class I histocompatibility antigen, C alpha chain): listed by CellChatDB (via LIANA), CellChatDB v2, Cellinker (via LIANA), ConnectomeDB2025, ICELLNET (via LIANA), ICELLNET v2, LIANA consensus, NicheNet v2; MHC-I signalling; cell-cell contact; Checkpoint: KIR; PMID 28484462, 11955593, 15580655, 28352266
- HLA-A (HLA class I histocompatibility antigen, A alpha chain): listed by Cellinker (via LIANA)